MNXR154247: Acyl CoA dehydrogenase cis hexadec 7 enoyl CoA

Reaction: Trans cis hexadeca 2 7 dienoyl CoA (MNXM1093137) + FADH2 (MNXM1105762) = Cis hexadec 7 enoyl CoA (MNXM1093138) + FAD (MNXM1364149)
Not balanced or not checked.
Compounds:
- Trans cis hexadeca 2 7 dienoyl CoA (MNXM1093137; biggM:hdd7_2_coa)
- FADH2 (MNXM1105762; chebi:58307), C27H33N9O15P2, charge -2, SMILES CC1=CC2=C(C=C1C)N(C[C@H](O)[C@H](O)[C@H](O)COP(=O)([O-])OP(=O)([O-])OC[C@H]1O[C@@H](N3C=NC4=C3N=CN=C4N)[C@H](O)[C@@H]1O)C1=C(N2)C(=O)NC(=O)N1
- Cis hexadec 7 enoyl CoA (MNXM1093138; biggM:hdd7coa)
- FAD (MNXM1364149; chebi:57692), C27H33N9O15P2, charge 0, SMILES CC1=CC2=C(C=C1C)N(C[C@H](O)[C@H](O)[C@H](O)COP(=O)(O)OP(=O)(O)OC[C@H]1O[C@@H](N3C=NC4=C3N=CN=C4N)[C@H](O)[C@@H]1O)C1=NC(=O)NC(=O)C1=N2

The same reaction in each source database:
- BiGG ACOAD27f (Acyl CoA dehydrogenase cis hexadec 7 enoyl CoA): Flavin adenine dinucleotide reduced + Trans cis hexadeca 2 7 dienoyl CoA = Flavin adenine dinucleotide oxidized + Cis hexadec 7 enoyl CoA
